7-cyano-7-deazaguanine synthase
Rhea reaction RHEA:27982 (part 2 of 3)

- Escherichia coli O1:K1 / APEC: queC, 7-cyano-7-deazaguanine synthase (A1A8B3; physiological direction left-to-right; by sequence model)
- Escherichia coli O45:K1 (strain S88 / ExPEC): queC, 7-cyano-7-deazaguanine synthase (B7MDA3; physiological direction left-to-right; by sequence model)
- Escherichia coli O6:H1 (strain CFT073 / ATCC 700928 / UPEC): queC, 7-cyano-7-deazaguanine synthase (Q8FKA4; physiological direction left-to-right; by sequence model)
- Escherichia coli O6:K15:H31 (strain 536 / UPEC): queC, 7-cyano-7-deazaguanine synthase (Q0TKJ7; physiological direction left-to-right; by sequence model)
- Escherichia coli O7:K1 (strain IAI39 / ExPEC): queC, 7-cyano-7-deazaguanine synthase (B7NJ50; physiological direction left-to-right; by sequence model)
- Escherichia coli O8 (strain IAI1): queC, 7-cyano-7-deazaguanine synthase (B7M3T7; physiological direction left-to-right; by sequence model)
- Escherichia coli O81 (strain ED1a): queC, 7-cyano-7-deazaguanine synthase (B7MQG0; physiological direction left-to-right; by sequence model)
- Escherichia coli O9:H4 (strain HS): queC, 7-cyano-7-deazaguanine synthase (A7ZXA2; physiological direction left-to-right; by sequence model)
- Escherichia fergusonii (strain ATCC 35469 / DSM 13698 / CCUG 18766 / IAM 14443 / JCM 21226 / LMG 7866 / NBRC 102419 / NCTC 12128 / CDC 0568-73): queC, 7-cyano-7-deazaguanine synthase (B7LMD5; physiological direction left-to-right; by sequence model)
- Exiguobacterium artemiae (strain DSM 17290 / CCUG 55495 / CIP 109462 / JCM 13490 / 255-15) (Exiguobacterium sibiricum): queC, 7-cyano-7-deazaguanine synthase (B1YFM6; physiological direction left-to-right; by sequence model)
- Exiguobacterium sp. (strain ATCC BAA-1283 / AT1b): queC, 7-cyano-7-deazaguanine synthase (C4L0V4; physiological direction left-to-right; by sequence model)
- Frankia casuarinae (strain DSM 45818 / CECT 9043 / HFP020203 / CcI3): queC, 7-cyano-7-deazaguanine synthase (Q2J7K8; physiological direction left-to-right; by sequence model)
- Geobacillus kaustophilus (strain HTA426): queC, 7-cyano-7-deazaguanine synthase (Q5L1C0; physiological direction left-to-right; by sequence model)
- Geobacillus sp. (strain WCH70): queC, 7-cyano-7-deazaguanine synthase (C5D7Y2; physiological direction left-to-right; by sequence model)
- Geobacillus thermodenitrificans (strain NG80-2): queC, 7-cyano-7-deazaguanine synthase (A4ILN7; physiological direction left-to-right; by sequence model)
- Geobacter metallireducens (strain ATCC 53774 / DSM 7210 / GS-15): queC, 7-cyano-7-deazaguanine synthase (Q39R35; physiological direction left-to-right; by sequence model)
- Geobacter sp. (strain M21): queC, 7-cyano-7-deazaguanine synthase (C6E7E7; physiological direction left-to-right; by sequence model)
- Geobacter sulfurreducens (strain ATCC 51573 / DSM 12127 / PCA): queC, 7-cyano-7-deazaguanine synthase (Q74FW9; physiological direction left-to-right; by sequence model)
- Geotalea daltonii (strain DSM 22248 / JCM 15807 / FRC-32) (Geobacter daltonii): queC, 7-cyano-7-deazaguanine synthase (B9M0M7; physiological direction left-to-right; by sequence model)
- Geotalea uraniireducens (strain Rf4) (Geobacter uraniireducens): queC, 7-cyano-7-deazaguanine synthase (A5G8S2; physiological direction left-to-right; by sequence model)
- Gillisella ampelina (strain ATCC BAA-846 / DSM 112012 / S4) (Agrobacterium vitis): queC, 7-cyano-7-deazaguanine synthase (B9JS46; physiological direction left-to-right; by sequence model)
- Glaesserella parasuis serovar 5 (strain SH0165) (Haemophilus parasuis): queC, 7-cyano-7-deazaguanine synthase (B8F6L5; physiological direction left-to-right; by sequence model)
- Gloeobacter violaceus (strain ATCC 29082 / PCC 7421): queC, 7-cyano-7-deazaguanine synthase (Q7NCE2; physiological direction left-to-right; by sequence model)
- Gloeothece citriformis (strain PCC 7424) (Cyanothece sp. (strain PCC 7424)): queC, 7-cyano-7-deazaguanine synthase (B7K7J4; physiological direction left-to-right; by sequence model)
- Gluconacetobacter diazotrophicus (strain ATCC 49037 / DSM 5601 / CCUG 37298 / CIP 103539 / LMG 7603 / PAl5): queC, 7-cyano-7-deazaguanine synthase (A9HRF6; physiological direction left-to-right; by sequence model)
- Gluconobacter oxydans (strain 621H) (Gluconobacter suboxydans): queC, 7-cyano-7-deazaguanine synthase (Q5FQR2; physiological direction left-to-right; by sequence model)
- Granulibacter bethesdensis (strain ATCC BAA-1260 / CGDNIH1): queC, 7-cyano-7-deazaguanine synthase (Q0BQ87; physiological direction left-to-right; by sequence model)
- Haemophilus ducreyi (strain 35000HP / ATCC 700724): queC, 7-cyano-7-deazaguanine synthase (Q7VNH6; physiological direction left-to-right; by sequence model)
- Haemophilus influenzae (strain 86-028NP): queC, 7-cyano-7-deazaguanine synthase (Q4QLA8; physiological direction left-to-right; by sequence model)
- Haemophilus influenzae (strain ATCC 51907 / DSM 11121 / KW20 / Rd): queC, 7-cyano-7-deazaguanine synthase (P44124; physiological direction left-to-right; by sequence model)
- Haemophilus influenzae (strain PittEE): queC, 7-cyano-7-deazaguanine synthase (A5UCR9; physiological direction left-to-right; by sequence model)
- Hahella chejuensis (strain KCTC 2396): queC, 7-cyano-7-deazaguanine synthase (Q2S7U9; physiological direction left-to-right; by sequence model)
- Halalkalibacterium halodurans (strain ATCC BAA-125 / DSM 18197 / FERM 7344 / JCM 9153 / C-125) (Bacillus halodurans): queC, 7-cyano-7-deazaguanine synthase (Q9KAP3; physiological direction left-to-right; by sequence model)
- Haloarcula marismortui (strain ATCC 43049 / DSM 3752 / JCM 8966 / VKM B-1809) (Halobacterium marismortui): queC, 7-cyano-7-deazaguanine synthase (Q5V0E6; physiological direction left-to-right; by sequence model)
- Halobacterium salinarum (strain ATCC 29341 / DSM 671 / R1): queC, 7-cyano-7-deazaguanine synthase (B0R9W5; physiological direction left-to-right; by sequence model)
- Halobacterium salinarum (strain ATCC 700922 / JCM 11081 / NRC-1) (Halobacterium halobium): queC, 7-cyano-7-deazaguanine synthase (Q9HHN8; physiological direction left-to-right; by sequence model)
- Halorhodospira halophila (strain DSM 244 / SL1) (Ectothiorhodospira halophila (strain DSM 244 / SL1)): queC, 7-cyano-7-deazaguanine synthase (A1WY18; physiological direction left-to-right; by sequence model)
- Helicobacter acinonychis (strain Sheeba): queC, 7-cyano-7-deazaguanine synthase (Q17XR6; physiological direction left-to-right; by sequence model)
- Helicobacter pylori (strain ATCC 700392 / 26695) (Campylobacter pylori): queC, 7-cyano-7-deazaguanine synthase (O25356; physiological direction left-to-right; by sequence model)
- Helicobacter pylori (strain DSM 105292 / G27): queC, 7-cyano-7-deazaguanine synthase (B5Z711; physiological direction left-to-right; by sequence model)
- Helicobacter pylori (strain HPAG1): queC, 7-cyano-7-deazaguanine synthase (Q1CTN3; physiological direction left-to-right; by sequence model)
- Helicobacter pylori (strain J99 / ATCC 700824) (Campylobacter pylori J99): queC, 7-cyano-7-deazaguanine synthase (Q9ZLJ7; physiological direction left-to-right; by sequence model)
- Helicobacter pylori (strain P12): queC, 7-cyano-7-deazaguanine synthase (B6JLM6; physiological direction left-to-right; by sequence model)
- Helicobacter pylori (strain Shi470): queC, 7-cyano-7-deazaguanine synthase (B2UTI7; physiological direction left-to-right; by sequence model)
- Herminiimonas arsenicoxydans: queC, 7-cyano-7-deazaguanine synthase (A4G964; physiological direction left-to-right; by sequence model)
- Hydrogenovibrio crunogenus (strain DSM 25203 / XCL-2) (Thiomicrospira crunogena): queC, 7-cyano-7-deazaguanine synthase (Q31H76; physiological direction left-to-right; by sequence model)
- Hyphomonas neptunium (strain ATCC 15444): queC, 7-cyano-7-deazaguanine synthase (Q0C4T2; physiological direction left-to-right; by sequence model)
- Idiomarina loihiensis (strain ATCC BAA-735 / DSM 15497 / L2-TR): queC, 7-cyano-7-deazaguanine synthase (Q5QUZ6; physiological direction left-to-right; by sequence model)
- Janthinobacterium sp. (strain Marseille) (Minibacterium massiliensis): queC, 7-cyano-7-deazaguanine synthase (A6T2X9; physiological direction left-to-right; by sequence model)
- Kineococcus radiotolerans (strain ATCC BAA-149 / DSM 14245 / SRS30216): queC, 7-cyano-7-deazaguanine synthase (A6WGA4; physiological direction left-to-right; by sequence model)
- Klebsiella pneumoniae subsp. pneumoniae (strain ATCC 700721 / MGH 78578): queC, 7-cyano-7-deazaguanine synthase (A6T5I7; physiological direction left-to-right; by sequence model)
- Klebsiella variicola (strain 342) (Klebsiella pneumoniae): queC, 7-cyano-7-deazaguanine synthase (B5Y0T5; physiological direction left-to-right; by sequence model)
- Koribacter versatilis (strain Ellin345): queC, 7-cyano-7-deazaguanine synthase (Q1IHK6; physiological direction left-to-right; by sequence model)
- Laribacter hongkongensis (strain HLHK9): queC, 7-cyano-7-deazaguanine synthase (C1D6L0; physiological direction left-to-right; by sequence model)
- Lawsonia intracellularis (strain PHE/MN1-00): queC, 7-cyano-7-deazaguanine synthase (Q1MQ73; physiological direction left-to-right; by sequence model)
- Legionella pneumophila (strain Corby): queC, 7-cyano-7-deazaguanine synthase (A5II59; physiological direction left-to-right; by sequence model)
- Legionella pneumophila (strain Lens): queC, 7-cyano-7-deazaguanine synthase (Q5WSS7; physiological direction left-to-right; by sequence model)
- Legionella pneumophila (strain Paris): queC, 7-cyano-7-deazaguanine synthase (Q5X101; physiological direction left-to-right; by sequence model)
- Legionella pneumophila subsp. pneumophila (strain Philadelphia 1 / ATCC 33152 / DSM 7513): queC, 7-cyano-7-deazaguanine synthase (Q5ZRJ5; physiological direction left-to-right; by sequence model)
- Leptospira biflexa serovar Patoc (strain Patoc 1 / ATCC 23582 / Paris): queC, 7-cyano-7-deazaguanine synthase (B0SK77; physiological direction left-to-right; by sequence model)
- Leptospira biflexa serovar Patoc (strain Patoc 1 / Ames): queC, 7-cyano-7-deazaguanine synthase (B0S9S9; physiological direction left-to-right; by sequence model)
- Leptospira borgpetersenii serovar Hardjo-bovis (strain JB197): queC, 7-cyano-7-deazaguanine synthase (Q04PP1; physiological direction left-to-right; by sequence model)
- Leptospira borgpetersenii serovar Hardjo-bovis (strain L550): queC, 7-cyano-7-deazaguanine synthase (Q055M9; physiological direction left-to-right; by sequence model)
- Leptospira interrogans serogroup Icterohaemorrhagiae serovar Lai (strain 56601): queC, 7-cyano-7-deazaguanine synthase (Q8F964; physiological direction left-to-right; by sequence model)
- Leptospira interrogans serogroup Icterohaemorrhagiae serovar copenhageni (strain Fiocruz L1-130): queC, 7-cyano-7-deazaguanine synthase (Q72VK9; physiological direction left-to-right; by sequence model)
- Leptothrix cholodnii (strain ATCC 51168 / LMG 8142 / SP-6) (Leptothrix discophora (strain SP-6)): queC, 7-cyano-7-deazaguanine synthase (B1Y8J4; physiological direction left-to-right; by sequence model)
- Lysinibacillus sphaericus (strain C3-41): queC, 7-cyano-7-deazaguanine synthase (B1HPF6; physiological direction left-to-right; by sequence model)
- Magnetococcus marinus (strain ATCC BAA-1437 / JCM 17883 / MC-1): queC, 7-cyano-7-deazaguanine synthase (A0L4R8; physiological direction left-to-right; by sequence model)
- Mannheimia succiniciproducens (strain KCTC 0769BP / MBEL55E): queC, 7-cyano-7-deazaguanine synthase (Q65RE8; physiological direction left-to-right; by sequence model)
- Maricaulis maris (strain MCS10) (Caulobacter maris): queC, 7-cyano-7-deazaguanine synthase (Q0ARS7; physiological direction left-to-right; by sequence model)
- Marinobacter nauticus (strain ATCC 700491 / DSM 11845 / VT8) (Marinobacter aquaeolei): queC, 7-cyano-7-deazaguanine synthase (A1TWU4; physiological direction left-to-right; by sequence model)
- Marinomonas sp. (strain MWYL1): queC, 7-cyano-7-deazaguanine synthase (A6VX48; physiological direction left-to-right; by sequence model)
- Mesorhizobium japonicum (strain LMG 29417 / CECT 9101 / MAFF 303099) (Mesorhizobium loti (strain MAFF 303099)): queC2, 7-cyano-7-deazaguanine synthase 2 (Q98AM3; physiological direction left-to-right; by sequence model); queC1, 7-cyano-7-deazaguanine synthase 1 (Q98AZ0; physiological direction left-to-right; by sequence model)
- Methanobrevibacter smithii (strain ATCC 35061 / DSM 861 / OCM 144 / PS): queC, 7-cyano-7-deazaguanine synthase (A5ULR3; physiological direction left-to-right; by sequence model)
- Methanocaldococcus jannaschii (strain ATCC 43067 / DSM 2661 / JAL-1 / JCM 10045 / NBRC 100440) (Methanococcus jannaschii): queC, 7-cyano-7-deazaguanine synthase (Q58742; physiological direction left-to-right; by sequence model)
- Methanococcoides burtonii (strain DSM 6242 / NBRC 107633 / OCM 468 / ACE-M): queC, 7-cyano-7-deazaguanine synthase (Q12WI3; physiological direction left-to-right; by sequence model)
- Methanococcus aeolicus (strain ATCC BAA-1280 / DSM 17508 / OCM 812 / Nankai-3): queC, 7-cyano-7-deazaguanine synthase (A6UV33; physiological direction left-to-right; by sequence model)
- Methanococcus maripaludis (strain C5 / ATCC BAA-1333): queC, 7-cyano-7-deazaguanine synthase (A4FZY3; physiological direction left-to-right; by sequence model)
- Methanococcus maripaludis (strain C6 / ATCC BAA-1332): queC, 7-cyano-7-deazaguanine synthase (A9A873; physiological direction left-to-right; by sequence model)
- Methanococcus maripaludis (strain C7 / ATCC BAA-1331): queC, 7-cyano-7-deazaguanine synthase (A6VIL3; physiological direction left-to-right; by sequence model)
- Methanococcus maripaludis (strain DSM 14266 / JCM 13030 / NBRC 101832 / S2 / LL): queC, 7-cyano-7-deazaguanine synthase (Q6M0P3; physiological direction left-to-right; by sequence model)
- Methanococcus vannielii (strain ATCC 35089 / DSM 1224 / JCM 13029 / OCM 148 / SB): queC, 7-cyano-7-deazaguanine synthase (A6URL5; physiological direction left-to-right; by sequence model)
- Methanocorpusculum labreanum (strain ATCC 43576 / DSM 4855 / Z): queC, 7-cyano-7-deazaguanine synthase (A2STX4; physiological direction left-to-right; by sequence model)
- Methanoculleus marisnigri (strain ATCC 35101 / DSM 1498 / JR1): queC, 7-cyano-7-deazaguanine synthase (A3CXN3; physiological direction left-to-right; by sequence model)
- Methanopyrus kandleri (strain AV19 / DSM 6324 / JCM 9639 / NBRC 100938): queC, 7-cyano-7-deazaguanine synthase (Q8TWG9; physiological direction left-to-right; by sequence model)
- Methanoregula boonei (strain DSM 21154 / JCM 14090 / 6A8): queC, 7-cyano-7-deazaguanine synthase (A7I7A4; physiological direction left-to-right; by sequence model)
- Methanosarcina acetivorans (strain ATCC 35395 / DSM 2834 / JCM 12185 / C2A): queC, 7-cyano-7-deazaguanine synthase (Q8TIF3; physiological direction left-to-right; by sequence model)
- Methanosarcina barkeri (strain Fusaro / DSM 804): queC, 7-cyano-7-deazaguanine synthase (Q46G70; physiological direction left-to-right; by sequence model)
- Methanosarcina mazei (strain ATCC BAA-159 / DSM 3647 / Goe1 / Go1 / JCM 11833 / OCM 88) (Methanosarcina frisia): queC, 7-cyano-7-deazaguanine synthase (Q8PYU8; physiological direction left-to-right; by sequence model)
- Methanosphaera stadtmanae (strain ATCC 43021 / DSM 3091 / JCM 11832 / MCB-3): queC, 7-cyano-7-deazaguanine synthase (Q2NF51; physiological direction left-to-right; by sequence model)
- Methanosphaerula palustris (strain ATCC BAA-1556 / DSM 19958 / E1-9c): queC, 7-cyano-7-deazaguanine synthase (B8GJL3; physiological direction left-to-right; by sequence model)
- Methanospirillum hungatei JF-1 (strain ATCC 27890 / DSM 864 / NBRC 100397 / JF-1): queC, 7-cyano-7-deazaguanine synthase (Q2FS65; physiological direction left-to-right; by sequence model)
- Methanothermobacter thermautotrophicus (strain ATCC 29096 / DSM 1053 / JCM 10044 / NBRC 100330 / Delta H) (Methanobacterium thermoautotrophicum): queC, 7-cyano-7-deazaguanine synthase (O27180; physiological direction left-to-right; by sequence model)
- Methanothrix thermoacetophila (strain DSM 6194 / JCM 14653 / NBRC 101360 / PT) (Methanosaeta thermophila): queC, 7-cyano-7-deazaguanine synthase (A0B6A6; physiological direction left-to-right; by sequence model)
- Methylibium petroleiphilum (strain ATCC BAA-1232 / LMG 22953 / PM1): queC, 7-cyano-7-deazaguanine synthase (A2SCE3; physiological direction left-to-right; by sequence model)
- Methylobacillus flagellatus (strain ATCC 51484 / DSM 6875 / VKM B-1610 / KT): queC, 7-cyano-7-deazaguanine synthase (Q1GYT5; physiological direction left-to-right; by sequence model)
- Methylococcus capsulatus (strain ATCC 33009 / NCIMB 11132 / Bath): queC, 7-cyano-7-deazaguanine synthase (Q609K0; physiological direction left-to-right; by sequence model)
- Methylorubrum extorquens (strain CM4 / NCIMB 13688) (Methylobacterium extorquens): queC, 7-cyano-7-deazaguanine synthase (B7KR63; physiological direction left-to-right; by sequence model)
- Methylorubrum extorquens (strain PA1) (Methylobacterium extorquens): queC, 7-cyano-7-deazaguanine synthase (A9W222; physiological direction left-to-right; by sequence model)
- Microcystis aeruginosa (strain NIES-843 / IAM M-2473): queC, 7-cyano-7-deazaguanine synthase (B0JIA6; physiological direction left-to-right; by sequence model)
- Myxococcus xanthus (strain DK1622): queC, 7-cyano-7-deazaguanine synthase (Q1CYI2; physiological direction left-to-right; by sequence model)
- Nautilia profundicola (strain ATCC BAA-1463 / DSM 18972 / AmH): queC, 7-cyano-7-deazaguanine synthase (B9L986; physiological direction left-to-right; by sequence model)
- Neisseria gonorrhoeae (strain ATCC 700825 / FA 1090): queC, 7-cyano-7-deazaguanine synthase (Q5FA99; physiological direction left-to-right; by sequence model)
- Neisseria gonorrhoeae (strain NCCP11945): queC, 7-cyano-7-deazaguanine synthase (B4RQ61; physiological direction left-to-right; by sequence model)
- Neisseria meningitidis serogroup A / serotype 4A (strain DSM 15465 / Z2491): queC, 7-cyano-7-deazaguanine synthase (Q9JVT8; physiological direction left-to-right; by sequence model)
- Neisseria meningitidis serogroup B (strain ATCC BAA-335 / MC58): queC, 7-cyano-7-deazaguanine synthase (Q9K0Q9; physiological direction left-to-right; by sequence model)
- Neisseria meningitidis serogroup C (strain 053442): queC, 7-cyano-7-deazaguanine synthase (A9M1Y9; physiological direction left-to-right; by sequence model)
- Neisseria meningitidis serogroup C / serotype 2a (strain ATCC 700532 / DSM 15464 / FAM18): queC, 7-cyano-7-deazaguanine synthase (A1KSD4; physiological direction left-to-right; by sequence model)
- Nitratidesulfovibrio vulgaris (strain ATCC 29579 / DSM 644 / CCUG 34227 / NCIMB 8303 / VKM B-1760 / Hildenborough) (Desulfovibrio vulgaris): queC, 7-cyano-7-deazaguanine synthase (Q728E4; physiological direction left-to-right; by sequence model)
- Nitratidesulfovibrio vulgaris (strain DP4) (Desulfovibrio vulgaris): queC, 7-cyano-7-deazaguanine synthase (A1VB03; physiological direction left-to-right; by sequence model)
- Nitratiruptor sp. (strain SB155-2): queC, 7-cyano-7-deazaguanine synthase (A6Q342; physiological direction left-to-right; by sequence model)
- Nitrobacter hamburgensis (strain DSM 10229 / NCIMB 13809 / X14): queC, 7-cyano-7-deazaguanine synthase (Q1QM87; physiological direction left-to-right; by sequence model)
- Nitrobacter winogradskyi (strain ATCC 25391 / DSM 10237 / CIP 104748 / NCIMB 11846 / Nb-255): queC, 7-cyano-7-deazaguanine synthase (Q3SSM7; physiological direction left-to-right; by sequence model)
- Nitrosococcus oceani (strain ATCC 19707 / BCRC 17464 / JCM 30415 / NCIMB 11848 / C-107): queC, 7-cyano-7-deazaguanine synthase (Q3JER4; physiological direction left-to-right; by sequence model)
- Nitrosomonas europaea (strain ATCC 19718 / CIP 103999 / KCTC 2705 / NBRC 14298): queC, 7-cyano-7-deazaguanine synthase (Q82XN5; physiological direction left-to-right; by sequence model)
- Nitrosomonas eutropha (strain DSM 101675 / C91 / Nm57): queC, 7-cyano-7-deazaguanine synthase (Q0AJ94; physiological direction left-to-right; by sequence model)
- Nitrosospira multiformis (strain ATCC 25196 / NCIMB 11849 / C 71): queC, 7-cyano-7-deazaguanine synthase (Q2Y5H4; physiological direction left-to-right; by sequence model)
- Nostoc punctiforme (strain ATCC 29133 / PCC 73102): queC, 7-cyano-7-deazaguanine synthase (B2IUR7; physiological direction left-to-right; by sequence model)
- Nostoc sp. (strain PCC 7120 / SAG 25.82 / UTEX 2576): queC, 7-cyano-7-deazaguanine synthase (Q8YM45; physiological direction left-to-right; by sequence model)
- Novosphingobium aromaticivorans (strain ATCC 700278 / DSM 12444 / CCUG 56034 / CIP 105152 / NBRC 16084 / F199): queC, 7-cyano-7-deazaguanine synthase (Q2G3K1; physiological direction left-to-right; by sequence model)
- Oceanobacillus iheyensis (strain DSM 14371 / CIP 107618 / JCM 11309 / KCTC 3954 / HTE831): queC, 7-cyano-7-deazaguanine synthase (Q8ETE9; physiological direction left-to-right; by sequence model)
- Parabacteroides distasonis (strain ATCC 8503 / DSM 20701 / CIP 104284 / JCM 5825 / NCTC 11152): queC, 7-cyano-7-deazaguanine synthase (A6LIS9; physiological direction left-to-right; by sequence model)
- Paraburkholderia phymatum (strain DSM 17167 / CIP 108236 / LMG 21445 / STM815) (Burkholderia phymatum): queC, 7-cyano-7-deazaguanine synthase (B2JJV1; physiological direction left-to-right; by sequence model)
- Paraburkholderia phytofirmans (strain DSM 17436 / LMG 22146 / PsJN) (Burkholderia phytofirmans): queC, 7-cyano-7-deazaguanine synthase (B2T1L3; physiological direction left-to-right; by sequence model)
- Paraburkholderia xenovorans (strain LB400): queC, 7-cyano-7-deazaguanine synthase (Q146Z6; physiological direction left-to-right; by sequence model)
- Paracidovorax citrulli (strain AAC00-1) (Acidovorax citrulli): queC, 7-cyano-7-deazaguanine synthase (A1TIG3; physiological direction left-to-right; by sequence model)
- Paracoccus denitrificans (strain Pd 1222): queC, 7-cyano-7-deazaguanine synthase (A1B9Q5; physiological direction left-to-right; by sequence model)
- Paramagnetospirillum magneticum (strain ATCC 700264 / AMB-1) (Magnetospirillum magneticum): queC, 7-cyano-7-deazaguanine synthase (Q2W000; physiological direction left-to-right; by sequence model)
- Parasynechococcus marenigrum (strain WH8102): queC, 7-cyano-7-deazaguanine synthase (Q7U3K1; physiological direction left-to-right; by sequence model)
- Parvibaculum lavamentivorans (strain DS-1 / DSM 13023 / NCIMB 13966): queC, 7-cyano-7-deazaguanine synthase (A7HXX1; physiological direction left-to-right; by sequence model)
- Pasteurella multocida (strain Pm70): queC, 7-cyano-7-deazaguanine synthase (Q9CP69; physiological direction left-to-right; by sequence model)
- Pectobacterium atrosepticum (strain SCRI 1043 / ATCC BAA-672) (Erwinia carotovora subsp. atroseptica): queC, 7-cyano-7-deazaguanine synthase (Q6D820; physiological direction left-to-right; by sequence model)
- Pectobacterium carotovorum subsp. carotovorum (strain PC1): queC, 7-cyano-7-deazaguanine synthase (C6DB62; physiological direction left-to-right; by sequence model)
- Pelobacter propionicus (strain DSM 2379 / NBRC 103807 / OttBd1): queC, 7-cyano-7-deazaguanine synthase (A1ANI8; physiological direction left-to-right; by sequence model)
- Pelotomaculum thermopropionicum (strain DSM 13744 / JCM 10971 / SI): queC, 7-cyano-7-deazaguanine synthase (A5D2E1; physiological direction left-to-right; by sequence model)
- Persephonella marina (strain DSM 14350 / EX-H1): queC, 7-cyano-7-deazaguanine synthase (C0QST3; physiological direction left-to-right; by sequence model)
- Phocaeicola vulgatus (strain ATCC 8482 / DSM 1447 / JCM 5826 / CCUG 4940 / NBRC 14291 / NCTC 11154) (Bacteroides vulgatus): queC, 7-cyano-7-deazaguanine synthase (A6L2J2; physiological direction left-to-right; by sequence model)
- Photobacterium profundum (strain SS9): queC, 7-cyano-7-deazaguanine synthase (Q6LTJ7; physiological direction left-to-right; by sequence model)
- Photorhabdus laumondii subsp. laumondii (strain DSM 15139 / CIP 105565 / TT01) (Photorhabdus luminescens subsp. laumondii): queC, 7-cyano-7-deazaguanine synthase (Q7N0M0; physiological direction left-to-right; by sequence model)
- Picrophilus torridus (strain ATCC 700027 / DSM 9790 / JCM 10055 / NBRC 100828 / KAW 2/3): queC, 7-cyano-7-deazaguanine synthase (Q6KZF9; physiological direction left-to-right; by sequence model)
- Polaromonas naphthalenivorans (strain CJ2): queC, 7-cyano-7-deazaguanine synthase (A1VJX7; physiological direction left-to-right; by sequence model)
- Polaromonas sp. (strain JS666 / ATCC BAA-500): queC, 7-cyano-7-deazaguanine synthase (Q12FK2; physiological direction left-to-right; by sequence model)
- Polynucleobacter asymbioticus (strain DSM 18221 / CIP 109841 / QLW-P1DMWA-1) (Polynucleobacter necessarius subsp. asymbioticus): queC, 7-cyano-7-deazaguanine synthase (A4SVH9; physiological direction left-to-right; by sequence model)
- Porphyromonas gingivalis (strain ATCC 33277 / DSM 20709 / CIP 103683 / JCM 12257 / NCTC 11834 / 2561): queC, 7-cyano-7-deazaguanine synthase (B2RJS2; physiological direction left-to-right; by sequence model)
- Porphyromonas gingivalis (strain ATCC BAA-308 / W83): queC, 7-cyano-7-deazaguanine synthase (Q7MV08; physiological direction left-to-right; by sequence model)
- Prochlorococcus marinus (strain AS9601): queC, 7-cyano-7-deazaguanine synthase (A2BTS3; physiological direction left-to-right; by sequence model)
- Prochlorococcus marinus (strain MIT 9215): queC, 7-cyano-7-deazaguanine synthase (A8G7J6; physiological direction left-to-right; by sequence model)
- Prochlorococcus marinus (strain MIT 9301): queC, 7-cyano-7-deazaguanine synthase (A3PFI0; physiological direction left-to-right; by sequence model)
- Prochlorococcus marinus (strain MIT 9303): queC, 7-cyano-7-deazaguanine synthase (A2CDY7; physiological direction left-to-right; by sequence model)
- Prochlorococcus marinus (strain MIT 9312): queC, 7-cyano-7-deazaguanine synthase (Q317V0; physiological direction left-to-right; by sequence model)
- Prochlorococcus marinus (strain MIT 9313): queC, 7-cyano-7-deazaguanine synthase (Q7V3W6; physiological direction left-to-right; by sequence model)
- Prochlorococcus marinus (strain MIT 9515): queC, 7-cyano-7-deazaguanine synthase (A2BZ78; physiological direction left-to-right; by sequence model)
- Prochlorococcus marinus (strain NATL1A): queC, 7-cyano-7-deazaguanine synthase (A2C5G1; physiological direction left-to-right; by sequence model)
- Prochlorococcus marinus (strain NATL2A): queC, 7-cyano-7-deazaguanine synthase (Q46I95; physiological direction left-to-right; by sequence model)
- Prochlorococcus marinus (strain SARG / CCMP1375 / SS120): queC, 7-cyano-7-deazaguanine synthase (Q7V9H8; physiological direction left-to-right; by sequence model)
- Prochlorococcus marinus subsp. pastoris (strain CCMP1986 / NIES-2087 / MED4): queC, 7-cyano-7-deazaguanine synthase (Q7UZH5; physiological direction left-to-right; by sequence model)
- Prosthecochloris aestuarii (strain DSM 271 / SK 413): queC, 7-cyano-7-deazaguanine synthase (B4S6H3; physiological direction left-to-right; by sequence model)
- Proteus mirabilis (strain HI4320): queC, 7-cyano-7-deazaguanine synthase (B4EU60; physiological direction left-to-right; by sequence model)
- Pseudoalteromonas atlantica (strain T6c / ATCC BAA-1087): queC, 7-cyano-7-deazaguanine synthase (Q15RL9; physiological direction left-to-right; by sequence model)
- Pseudoalteromonas translucida (strain TAC 125): queC, 7-cyano-7-deazaguanine synthase (Q3IKE8; physiological direction left-to-right; by sequence model)
- Pseudomonas aeruginosa (strain ATCC 15692 / DSM 22644 / CIP 104116 / JCM 14847 / LMG 12228 / 1C / PRS 101 / PAO1): queC, 7-cyano-7-deazaguanine synthase (Q9I4Z2; physiological direction left-to-right; by sequence model)
- Pseudomonas aeruginosa (strain LESB58): queC, 7-cyano-7-deazaguanine synthase (B7UXV6; physiological direction left-to-right; by sequence model)
- Pseudomonas aeruginosa (strain UCBPP-PA14): queC, 7-cyano-7-deazaguanine synthase (Q02ID8; physiological direction left-to-right; by sequence model)
- Pseudomonas entomophila (strain DSM 28517 / CCUG 61470 / CECT 7985 / L48): queC, 7-cyano-7-deazaguanine synthase (Q1I6F8; physiological direction left-to-right; by sequence model)
- Pseudomonas fluorescens (strain ATCC BAA-477 / NRRL B-23932 / Pf-5): queC2, 7-cyano-7-deazaguanine synthase 2 (Q4K6M3; physiological direction left-to-right; by sequence model); queC1, 7-cyano-7-deazaguanine synthase 1 (Q4K7E8; physiological direction left-to-right; by sequence model)
- Pseudomonas fluorescens (strain Pf0-1): queC, 7-cyano-7-deazaguanine synthase (Q3K7W9; physiological direction left-to-right; by sequence model)
- Pseudomonas fluorescens (strain SBW25): queC, 7-cyano-7-deazaguanine synthase (C3JYR8; physiological direction left-to-right; by sequence model)
- Pseudomonas paraeruginosa (strain DSM 24068 / PA7) (Pseudomonas aeruginosa (strain PA7)): queC, 7-cyano-7-deazaguanine synthase (A6V9Z6; physiological direction left-to-right; by sequence model)
